MNXR176572: GcvH:[lipoyl domain] amidotransferase

Reaction: Lipoyl-Protein (MNXM741257) + a [glycine-cleavage complex H protein] N6-octanoyl-L-lysine (MNXM97429) = a [lipoyl-carrier protein] N6-octanoyl-L-lysine (MNXM8958) + [glycine cleavage system lipoyl-carrier protein]-L-lysine (MNXM97327)
Not balanced or not checked.
EC numbers: 2.3.1.-

The same reaction in each source database:
- ModelSEED rxn23335 (GcvH:[lipoyl domain] amidotransferase; RXN-13036.c): Lipoyl-Protein + Octanoylated-Gcv-H = Gcv-H + Octanoylated-domains
